Arachidonic acid metabolism
Source: KEGG, through Pathway Commons. Organism: Homo sapiens.
Linked maps: Eicosanoids; Linoleic acid metabolism
Genes (34): AKR1C3, ALOX12, ALOX12B, ALOX15B, CYP2B6, CYP2C18, CYP2C19, CYP2C8, CYP2C9, CYP2J2, CYP4A22, CYP4F3, EPHX2, GGT5, GPX6, JMJD7-PLA2G4B, LPCAT4, PLA2G10, PLA2G12A, PLA2G12B, PLA2G1B, PLA2G2A, PLA2G2C, PLA2G2D, PLA2G2E, PLA2G2F, PLA2G3, PLA2G4A, PLA2G4B, PLA2G4E, PLA2G5, PLA2G6, PLB1, PTGIS
Small molecules (35): (5Z,11Z,14Z)-8,9-dihydroxyicosatrienoic acid; (5Z,8Z,11Z)-14,15-dihydroxyicosatrienoic acid; (5Z,8Z,14Z)-11,12-dihydroxyicosatrienoic acid; 11,12,15-THETA; 11,12-EET; 11,14,15-trihydroxy-(5Z,8Z,12E)-icosatrienoic acid; 11-epi-prostaglandin F2alpha; 11H-14,15-EETA; 12(R)-HPETE; 12(S)-HPETE; 14,15-EET; 15(S)-HETE; 15(S)-HPETE; 15H-11,12-EETA; 16(R)-HETE; 2-Lysolecithin; 20-hydroxy-leukotriene B4; 5(S)-HETE; 5(S)-HPETE; 5,6-DHET; 5,6-EET; 5-L-glutamyl amino acid; 8(S)-HPETE; 8,9-EET; Lecithin; alpha-amino acid; arachidonic acid; glutathione; glutathione disulfide; leukotriene B4; leukotriene C4; leukotriene D4; prostaglandin D2; prostaglandin H2; prostaglandin I2
The pairs below are inferred automatically from reactions and complexes. Any citations are for those, not for the pair itself.

Network:
- ALOX12 catalyses a step that precedes the step catalysed by ALOX12B, ALOX15B, CYP2B6, CYP2C18, CYP2C19, CYP2C8, CYP2C9, CYP2J2, CYP4A22, JMJD7-PLA2G4B, LPCAT4, PLA2G10, PLA2G12A, PLA2G12B, PLA2G1B, PLA2G2A, PLA2G2C, PLA2G2D, PLA2G2E, PLA2G2F, PLA2G3, PLA2G4A, PLA2G4B, PLA2G4E, PLA2G5, PLA2G6, PLB1.
- ALOX12B catalyses a step that precedes the step catalysed by ALOX12, ALOX15B, CYP2B6, CYP2C18, CYP2C19, CYP2C8, CYP2C9, CYP2J2, CYP4A22, JMJD7-PLA2G4B, LPCAT4, PLA2G10, PLA2G12A, PLA2G12B, PLA2G1B, PLA2G2A, PLA2G2C, PLA2G2D, PLA2G2E, PLA2G2F, PLA2G3, PLA2G4A, PLA2G4B, PLA2G4E, PLA2G5, PLA2G6, PLB1.
- ALOX15B catalyses a step that precedes the step catalysed by ALOX12B, CYP2B6, CYP2C18, CYP2C19, CYP2C8, CYP2C9, CYP2J2, CYP4A22, JMJD7-PLA2G4B, LPCAT4, PLA2G10, PLA2G12A, PLA2G12B, PLA2G1B, PLA2G2A, PLA2G2C, PLA2G2D, PLA2G2E, PLA2G2F, PLA2G3, PLA2G4A, PLA2G4B, PLA2G4E, PLA2G5, PLA2G6, PLB1; ALOX12 [PMID 10224163, 11839751].
- Each of CYP2B6, CYP2C18, CYP2C19, CYP2C8 catalyses a step that precedes the step catalysed by ALOX12, ALOX12B, ALOX15B, CYP2J2, CYP4A22, EPHX2, GPX6, JMJD7-PLA2G4B, LPCAT4, PLA2G10, PLA2G12A, PLA2G12B, PLA2G1B, PLA2G2A, PLA2G2C, PLA2G2D, PLA2G2E, PLA2G2F, PLA2G3, PLA2G4A, PLA2G4B, PLA2G4E, PLA2G5, PLA2G6, PLB1.
- CYP2C9 catalyses a step that precedes the step catalysed by ALOX12, ALOX12B, ALOX15B, CYP2J2, CYP4A22, GPX6, JMJD7-PLA2G4B, LPCAT4, PLA2G10, PLA2G12A, PLA2G12B, PLA2G1B, PLA2G2A, PLA2G2C, PLA2G2D, PLA2G2E, PLA2G2F, PLA2G3, PLA2G4A, PLA2G4B, PLA2G4E, PLA2G5, PLA2G6, PLB1; EPHX2 [PMID 10729206].
- CYP2J2 catalyses a step that precedes the step catalysed by ALOX12, ALOX12B, ALOX15B, CYP2B6, CYP2C18, CYP2C19, CYP2C8, CYP2C9, CYP4A22, EPHX2, GPX6, JMJD7-PLA2G4B, LPCAT4, PLA2G10, PLA2G12A, PLA2G12B, PLA2G1B, PLA2G2A, PLA2G2C, PLA2G2D, PLA2G2E, PLA2G2F, PLA2G3, PLA2G4A, PLA2G4B, PLA2G4E, PLA2G5, PLA2G6, PLB1.
- CYP4A22 catalyses a step that precedes the step catalysed by ALOX12, ALOX12B, ALOX15B, CYP2B6, CYP2C18, CYP2C19, CYP2C8, CYP2C9, CYP2J2, EPHX2, JMJD7-PLA2G4B, LPCAT4, PLA2G10, PLA2G12A, PLA2G12B, PLA2G1B, PLA2G2A, PLA2G2C, PLA2G2D, PLA2G2E, PLA2G2F, PLA2G3, PLA2G4A, PLA2G4B, PLA2G4E, PLA2G5, PLA2G6, PLB1.
- EPHX2 catalyses a step that precedes the step catalysed by CYP2B6, CYP2C18, CYP2C19, CYP2C8, CYP2C9, CYP2J2, CYP4A22.
- GGT5 catalyses a step that precedes the step catalysed by GPX6.
- Each of JMJD7-PLA2G4B, PLA2G10, PLA2G12A, PLA2G12B, PLA2G1B, PLA2G2A, PLA2G2C, PLA2G2D, PLA2G2E, PLA2G2F, PLA2G3, PLA2G4B, PLA2G4E, PLA2G5, PLB1 catalyses a step that precedes the step catalysed by ALOX12, ALOX12B, ALOX15B, CYP2B6, CYP2C18, CYP2C19, CYP2C8, CYP2C9, CYP2J2, CYP4A22.
- LPCAT4 catalyses a step that precedes the step catalysed by ALOX12, ALOX12B, ALOX15B, CYP2B6, CYP2C18, CYP2C19, CYP2C8, CYP2C9, CYP2J2, CYP4A22; PLA2G4A [PMID 1904318, 2002059, 2925608, 2925633, 3346321, 8083230 and 39 more]; PLA2G6 [PMID 1904318, 2925608, 2925633, 3346321, 8083230, 8228618 and 28 more].
- Each of PLA2G4A, PLA2G6 catalyses a step that precedes the step catalysed by ALOX12, ALOX12B, ALOX15B, CYP2C18; CYP2B6, CYP2J2 [PMID 3346321, 8228618, 8631948, 8913342, 10380910, 11451964 and 2 more]; CYP2C19, CYP2C8, CYP2C9 [PMID 3346321, 8228618, 9435160, 10380910, 14660610, 15258110 and 3 more]; CYP4A22 [PMID 3346321, 8228618, 10380910, 15006160, 21247147, 21746768].
- Each of Lecithin, 2-Lysolecithin is consumed under control of JMJD7-PLA2G4B, LPCAT4, PLA2G10, PLA2G12A, PLA2G12B, PLA2G1B, PLA2G2A, PLA2G2C, PLA2G2D, PLA2G2E, PLA2G2F, PLA2G3, PLA2G4A, PLA2G4B, PLA2G4E, PLA2G5, PLA2G6, PLB1.
- 11,12-EET is consumed under control of CYP4A22, EPHX2.
- prostaglandin I2 is consumed under control of PTGIS.
- prostaglandin H2 is consumed under control of PTGIS [PMID 15115769, 17641676].
- prostaglandin D2 is consumed under control of AKR1C3 [PMID 3862115, 15047184, 19010312, 19997560, 20036328].
- 12(S)-HPETE is consumed under control of ALOX12.
- 15(S)-HPETE is consumed under control of CYP2B6, CYP2C18, CYP2C19, CYP2C8, CYP2C9, CYP2J2, GPX6.
- 5(S)-HPETE is consumed under control of GPX6.
- leukotriene B4 is consumed under control of CYP4F3 [PMID 9539102, 9799565].
- arachidonic acid is consumed under control of ALOX12B [PMID 30258081]; ALOX12 [PMID 17027136]; ALOX15B, CYP2C18, CYP2J2, CYP4A22, JMJD7-PLA2G4B, LPCAT4, PLA2G10, PLA2G12A, PLA2G12B, PLA2G1B, PLA2G2A, PLA2G2C, PLA2G2D, PLA2G2E, PLA2G2F, PLA2G3, PLA2G4A, PLA2G4B, PLA2G4E, PLA2G5, PLA2G6, PLB1; CYP2B6, CYP2C19, CYP2C8, CYP2C9 [PMID 12675279].
- Each of 5-L-glutamyl amino acid, alpha-amino acid is consumed under control of GGT5.
- glutathione is consumed under control of GPX6 [PMID 3619451, 3693360, 9639555, 18936159, 19219623].
- leukotriene C4 is consumed under control of GGT5 [PMID 6122208, 21447318].
- leukotriene D4 is consumed under control of GGT5 [PMID 6120203, 18357468, 18357469].
- 11,12,15-THETA is consumed under control of CYP2J2.
- Each of 11,14,15-trihydroxy-(5Z,8Z,12E)-icosatrienoic acid, 11H-14,15-EETA is consumed under control of CYP2B6, CYP2C18, CYP2C19, CYP2C8, CYP2C9, CYP2J2, CYP4A22.
- 12(R)-HPETE is consumed under control of ALOX12B.
- Each of 14,15-EET, 5,6-EET, 8,9-EET is consumed under control of CYP2B6, CYP2C18, CYP2C19, CYP2C8, CYP2C9, CYP2J2; EPHX2 [PMID 12468260, 15096040].
- 15H-11,12-EETA is consumed under control of CYP2B6, CYP2C18, CYP2C19, CYP2C8, CYP2C9, CYP2J2.
- 8(S)-HPETE is consumed under control of ALOX15B.
- Each of (5Z,8Z,11Z)-14,15-dihydroxyicosatrienoic acid, (5Z,8Z,14Z)-11,12-dihydroxyicosatrienoic acid, (5Z,11Z,14Z)-8,9-dihydroxyicosatrienoic acid, 5,6-DHET is consumed under control of EPHX2.
- Lecithin is used to produce 2-Lysolecithin, arachidonic acid.
- 2-Lysolecithin is used to produce Lecithin.
- 11,12-EET is used to produce (5Z,8Z,14Z)-11,12-dihydroxyicosatrienoic acid, arachidonic acid.
- prostaglandin I2 is used to produce prostaglandin H2.
- prostaglandin H2 is used to produce prostaglandin I2 [PMID 15115769, 17641676].
- prostaglandin D2 is used to produce 11-epi-prostaglandin F2alpha [PMID 3862115, 15047184].
- Each of 12(S)-HPETE, 12(R)-HPETE, 8(S)-HPETE is used to produce arachidonic acid.
- 15(S)-HPETE is used to produce 15(S)-HETE [PMID 2501828]; 15H-11,12-EETA, glutathione disulfide.
- 5(S)-HPETE is used to produce glutathione disulfide; 5(S)-HETE [PMID 6816802, 8428933, 10549853, 11115402].
- leukotriene B4 is used to produce 20-hydroxy-leukotriene B4 [PMID 9539102, 9799565].
- arachidonic acid is used to produce 11,12-EET, 12(R)-HPETE, 12(S)-HPETE, 14,15-EET, 16(R)-HETE, 5,6-EET, 8(S)-HPETE, 8,9-EET, Lecithin.
- Each of 5-L-glutamyl amino acid, leukotriene D4 is used to produce alpha-amino acid, leukotriene C4.
- glutathione is used to produce 15(S)-HETE, 5(S)-HETE, glutathione disulfide.
- leukotriene C4 is used to produce 5-L-glutamyl amino acid; leukotriene D4 [PMID 6122208, 21447318].
- alpha-amino acid is used to produce 5-L-glutamyl amino acid, leukotriene D4.
- 11,12,15-THETA is used to produce 15H-11,12-EETA.
- 11,14,15-trihydroxy-(5Z,8Z,12E)-icosatrienoic acid is used to produce 11H-14,15-EETA.
- 11H-14,15-EETA is used to produce 11,14,15-trihydroxy-(5Z,8Z,12E)-icosatrienoic acid.
- 14,15-EET is used to produce arachidonic acid; (5Z,8Z,11Z)-14,15-dihydroxyicosatrienoic acid [PMID 12468260, 15096040].
- 15H-11,12-EETA is used to produce 11,12,15-THETA, 15(S)-HPETE.
- 5,6-EET is used to produce arachidonic acid; 5,6-DHET [PMID 12468260, 15096040].
- 8,9-EET is used to produce arachidonic acid; (5Z,11Z,14Z)-8,9-dihydroxyicosatrienoic acid [PMID 12468260, 15096040].
- (5Z,8Z,11Z)-14,15-dihydroxyicosatrienoic acid is used to produce 14,15-EET.
- (5Z,8Z,14Z)-11,12-dihydroxyicosatrienoic acid is used to produce 11,12-EET.
- (5Z,11Z,14Z)-8,9-dihydroxyicosatrienoic acid is used to produce 8,9-EET.
- 5,6-DHET is used to produce 5,6-EET.
- AKR1C3 controls production of 11-epi-prostaglandin F2alpha [PMID 3862115, 15047184].
- ALOX12 controls production of 12(S)-HPETE [PMID 2217179, 2318885, 2377602, 8334154]; arachidonic acid.
- ALOX12B controls production of arachidonic acid; 12(R)-HPETE [PMID 9618483].
- ALOX15B controls production of 8(S)-HPETE, arachidonic acid.
- CYP2B6 controls production of 11,14,15-trihydroxy-(5Z,8Z,12E)-icosatrienoic acid, 11H-14,15-EETA, 15(S)-HPETE, 15H-11,12-EETA, 16(R)-HETE, arachidonic acid; 14,15-EET, 5,6-EET, 8,9-EET [PMID 8631948, 8651708, 8913342, 11451964].
- CYP2C18 controls production of 11,14,15-trihydroxy-(5Z,8Z,12E)-icosatrienoic acid, 11H-14,15-EETA, 15(S)-HPETE, 15H-11,12-EETA, 16(R)-HETE, arachidonic acid; 14,15-EET, 5,6-EET, 8,9-EET [PMID 8651708].
- Each of CYP2C19, CYP2C8 controls production of 11,14,15-trihydroxy-(5Z,8Z,12E)-icosatrienoic acid, 11H-14,15-EETA, 15(S)-HPETE, 15H-11,12-EETA, 16(R)-HETE, 5,6-EET, arachidonic acid; 14,15-EET, 8,9-EET [PMID 7625847, 8631948, 9866708, 15258110].
- CYP2C9 controls production of 11,14,15-trihydroxy-(5Z,8Z,12E)-icosatrienoic acid, 11H-14,15-EETA, 15(S)-HPETE, 15H-11,12-EETA, 16(R)-HETE, arachidonic acid; 14,15-EET, 8,9-EET [PMID 7625847, 8631948, 8651708, 9866708, 15258110]; 5,6-EET [PMID 8651708].
- CYP2J2 controls production of 11,12,15-THETA, 11,14,15-trihydroxy-(5Z,8Z,12E)-icosatrienoic acid, 11H-14,15-EETA, 15(S)-HPETE, 15H-11,12-EETA, 16(R)-HETE, arachidonic acid; 14,15-EET, 8,9-EET [PMID 7625847, 8631948, 8651708, 8913342, 9866708, 11451964 and 1 more]; 5,6-EET [PMID 8631948, 8651708, 8913342, 11451964, 15258110].
- CYP4A22 controls production of 11,12-EET, 11,14,15-trihydroxy-(5Z,8Z,12E)-icosatrienoic acid, 11H-14,15-EETA, arachidonic acid.
- CYP4F3 controls production of 20-hydroxy-leukotriene B4 [PMID 9539102, 9799565].
- EPHX2 controls production of 11,12-EET, 14,15-EET, 5,6-EET, 8,9-EET; (5Z,11Z,14Z)-8,9-dihydroxyicosatrienoic acid, (5Z,8Z,11Z)-14,15-dihydroxyicosatrienoic acid, (5Z,8Z,14Z)-11,12-dihydroxyicosatrienoic acid, 5,6-DHET [PMID 12468260, 15096040].
- GGT5 controls production of 5-L-glutamyl amino acid, alpha-amino acid, leukotriene C4; leukotriene D4 [PMID 6120203, 6122208, 18357468, 18357469, 21447318].
- GPX6 controls production of 15(S)-HETE, 5(S)-HETE, glutathione disulfide.
- Each of JMJD7-PLA2G4B, LPCAT4, PLA2G10, PLA2G12A, PLA2G12B, PLA2G1B, PLA2G2A, PLA2G2C, PLA2G2D, PLA2G2E, PLA2G2F, PLA2G3, PLA2G4A, PLA2G4B, PLA2G4E, PLA2G6, PLB1 controls production of 2-Lysolecithin, Lecithin, arachidonic acid.
- PLA2G5 controls production of 2-Lysolecithin, Lecithin; arachidonic acid [PMID 9495842].
- PTGIS controls production of prostaglandin I2 [PMID 15115769, 17641676]; prostaglandin H2.
- 2-Lysolecithin reacts with arachidonic acid.
- Each of 15(S)-HPETE, 5(S)-HPETE reacts with glutathione.
- 5-L-glutamyl amino acid reacts with leukotriene D4.
- leukotriene C4 reacts with alpha-amino acid.